# YdcR regulon

Organism: Chromobacterium violaceum ATCC 12472
Source: RegPrecise 3
Regulator type: Transcription factor
Size: 2 genes in 1 operons
Method: comparative genomics reconstruction; positions are relative to the first gene's start codon

Regulated operons:
Operon COG0348-ydcR
  Site: ATCTGTACTGATATT-(9)-GTCTGTTCATTGTTT at -33 (score 6.3)
  COG0348 (CV1452): Polyferredoxin
  ydcR (CV1451): Transcriptional regulator, GntR family domain

Regulator family: GntR/MocR
Regulator locus tag: CV1451
Regulog: YdcR - Various betaproteobacteria
